ATP-driven transport in Streptomyces coelicolor A3(2)
Subsystem of Sco-GEM, a genome-scale metabolic model of Streptomyces coelicolor A3(2). It holds 6 reactions and 21 genes.
The model file names no subsystems; reactions are grouped by the subsystem or pathway that their identifiers have in BiGG, VMH, KEGG or MetaCyc, so a group may be only a fragment of its pathway.

1. L-arginine transport via ABC system (ARGabc), EC 3.6.3.21
   L-Arginine [extracellular] + ATP [cytoplasm] + H2O [cytoplasm] → ADP [cytoplasm] + L-Arginine [cytoplasm] + H+ [cytoplasm] + Phosphate [cytoplasm]
   Genes: SCE20.05 and SCE20.03 and SCE20.04 and SCE20.02

2. L-asparagine transport via ABC system/putative L-asparagine permease (ASNabc)
   L-Asparagine [extracellular] + ATP [cytoplasm] + H2O [cytoplasm] → ADP [cytoplasm] + L-Asparagine [cytoplasm] + H+ [cytoplasm] + Phosphate [cytoplasm]
   Genes: SC5F2A.17

3. glycine transport via proton symport (GLYabc)
   ATP [cytoplasm] + Glycine [extracellular] + H2O [cytoplasm] → ADP [cytoplasm] + Glycine [cytoplasm] + H+ [cytoplasm] + Phosphate [cytoplasm]

4. L-lysine transport via ABC system (LYSabc), EC 3.6.3.21
   ATP [cytoplasm] + H2O [cytoplasm] + L-Lysine [extracellular] → ADP [cytoplasm] + H+ [cytoplasm] + L-Lysine [cytoplasm] + Phosphate [cytoplasm]
   Genes: SCE20.05 and SCE20.03 and SCE20.04 and SCE20.02

5. Serine transport via ABC system (SERabc)
   ATP [cytoplasm] + H2O [cytoplasm] + L-Serine [extracellular] → ADP [cytoplasm] + H+ [cytoplasm] + Phosphate [cytoplasm] + L-Serine [cytoplasm]
   Genes: G_SCO5598

6. L-threonine transport via ABC system (THRabc)
   ATP [cytoplasm] + H2O [cytoplasm] + L-Threonine [extracellular] → ADP [cytoplasm] + H+ [cytoplasm] + Phosphate [cytoplasm] + L-Threonine [cytoplasm]
   Genes: (SCF42.19c and SCF42.20c and SCF42.17c and SCF42.18c and SCF42.16c) or (SC7H2.25 and SC7H2.26 and SC7H2.23 and SC7H2.24 and SC7H2.22) or (SC8A11.09 and SC8A11.10 and SC8A11.11 and SC8A11.12 and SC8A11.13)

Genes: SCE20.05, SCE20.03, SCE20.04, SCE20.02, SC5F2A.17, G_SCO5598, SCF42.19c, SCF42.20c, SCF42.17c, SCF42.18c, SCF42.16c, SC7H2.25, SC7H2.26, SC7H2.23, SC7H2.24, SC7H2.22, SC8A11.09, SC8A11.10, SC8A11.11, SC8A11.12, SC8A11.13